Equation: (2E,6E)-farnesyl diphosphate + H2O = (+)-epicubenol + diphosphate
Left side:
- (2E,6E)-farnesyl diphosphate [2-trans,6-trans-farnesyl diphosphate(3−)]: CHEBI:175763; formula C15H25O7P2, charge -3; SMILES CC(C)=CCC/C(C)=C/CC/C(C)=C/COP(=O)([O-])OP(=O)([O-])[O-]
- H2O [water]: CHEBI:15377; formula H2O, charge 0; SMILES O
Right side:
- (+)-epicubenol: CHEBI:61686; formula C15H26O, charge 0; SMILES CC1=C[C@@H]2[C@@H](C(C)C)CC[C@H](C)[C@]2(O)CC1
- diphosphate [diphosphate(3−)]: CHEBI:33019; formula HO7P2, charge -3; SMILES O=P([O-])([O-])OP(=O)([O-])O
Reaction SMILES (left to right): CC(C)=CCC/C(C)=C/CC/C(C)=C/COP(=O)([O-])OP(=O)([O-])[O-].[H]O[H]>>[H][C@]12/C=C(/C)CC[C@@]1(O)[C@@H](C)CC[C@@H]2C(C)C.O=P([O-])([O-])OP(=O)([O-])O
Status: approved, chemically balanced.

Enzyme classification: EC 4.2.3.64, (+)-epicubenol synthase
Cross-references: MetaCyc RXN-11904; KEGG R09617
Comment: Published in: Cane, D.E., Tandon, M., and Prabhakaran, P.C. Epicubenol synthase and the enzymatic cyclization of farnesyl diphosphate. J. Am. Chem. Soc. 115 (1993) 8103–8106. Cane, D.E. and Tandon, M. Biosynthesis of (+)-epicubenol. Tetrahedron Lett. 35 (1994) 5355–5358. Cane, D.E. and Tandon, M. Epicubenol synthase and the stereochemistry of the enzymatic cyclization of farnesyl and nerolidyl diphosphate. J. Am. Chem. Soc. 117 (1995) 5602–5603. Nabeta, K., Kigure, K., Fujita, M., Nagoya, T., Ishikawa, T., Okuyama, H. and Takasawa, T. Bioynthesis of (+)-cubenene and (+)-epicubenol by cell-free extracts of cultured cells of Heteroscyphus planus and cyclization of [2H]farnesyl diphosphates. J. Chem. Soc., Perkin Trans. 1 (1995) 1935–1939. Nabeta, K., Fujita, M., Komuro, K., Katayama, K., and Takasawa, T. In vitro biosynthesis of cadinanes by cell-free extracts of cultured cells of Heteroscyphus planus. J. Chem. Soc., Perkin Trans. 1 (1997) 2065–2070.
Rhea entry RHEA:29479.
